Receptor: LRP1B
Organism: Homo sapiens
Protein name: Low-density lipoprotein receptor-related protein 1B

Ligands in cell-cell communication lists:
- PLAUR (Urokinase plasminogen activator surface receptor): listed by Baccin 2019 (via LIANA); most lists have ligand and receptor the other way round
- SERPINE1 (Plasminogen activator inhibitor 1): listed by ConnectomeDB2025; PMID 12194987